SynGO synapse annotation of Nedd4
GO-CAM causal activity model. Organism: Rattus norvegicus.
Rationale: Figure 4. Nedd4-1 interacts with and regulates surface expression of GluA1. Literal: "When we resolved these IPs on Western blots and probed them with anti-GluA1 antibodies, we found GluA1 to be present in the Nedd4-1 precipitates. Similarly, when we immunoprecipitated GluA1 from mature hippocampal lysates, we found Nedd4-1 to be present in the GluA1 precipitates (Fig. 4A). Together, these results indicate that Nedd4-1 associates with GluA1, providing an opportunity for it to ubiquitinate and regulate the trafficking of GluA1-containing AMPARs in hippocampal neurons. "Neurons, at DIV15-18, were infected with Sindbis virus expressing either GFP alone (control) or coexpressing GFP with HA-tagged Nedd4-1. Infection time was limited to 18-22 h to limit cell toxicity. Cells were then labeled with antibodies directed against surface GluA1, permeabilized, and labeled with anti-HA antibodies to detect Nedd4-1-positive cells. Compared with uninfected neurons or GFP-control cells, neurons expressing HA-Nedd4-1 showed a significant loss in surface GluA1 immunofluorescence from the dendritic plasma membrane (1 ± 0.03 for GFP, 0.7 ± 0.03 for Nedd4-1, *p <0.001, unpaired Student's t test), indicating that increased expression of Nedd4-1 decreased surface populations of GluA1-containing AMPARs (Fig. 4B)" "To determine whether the Nedd4-1-induced decrease in surface AMPARs affected synaptic AMPARs, we recorded spontaneous mEPSCs from GFP (control) or Nedd4-1-infected neurons. We observed a significant decrease in mEPSC amplitude in neurons expressing Nedd4-1 compared with control neurons (23.4±1.4 pA for GFP, 17.6±1.3 pA for Nedd4-1) (Fig. 4C--F), whereas the mEPSC frequency was not significantly different between conditions (0.69 ± 0.24 s interevent interval for GFP, 0.59 ± 0.15 s for Nedd4-1) (Fig. 4G)." Figure 5. Overexpression of Nedd4-1 causes increased trafficking of surface GluA1-containing AMPARs to the lysosome. Literal: "we briefly surface labeled hippocampal neurons with anti-GluA1 antibodies before the addition of GFP- or Nedd4-1-expressing Sindbis virus. To one set of infected neurons, we also applied leupeptin (200μg/ml) to block lysosomal degradation. After 18-22 h, we fixed the neurons, blocked any remaining surface GluA1 antibody with unconjugated secondary antibodies, permeabilized the cells, and labeled the population of internalized GluA1. GFP-expressing neurons, with or without leupeptin, showed minimal levels of internalized GluA1 immunofluorescence (Fig. 5A,B). However, in neurons expressing Nedd4-1 in which lysosomal degradation was inhibited by leupeptin, there was a dramatic accumulation of internalized GluA1 in both the soma and dendrites. This accumulation did not occur in Nedd4-1-infected neurons if leupeptin was not added (1.8 ± 0.18 for Nedd4-1 ± leupeptin to 1 ± 0.13 for control, 1 ± 0.07 for control ± leupeptin, and 0.9 ± 0.10 for Nedd4-1). A significant portion of internalized GluA1 puncta colocalized with late endosomal/lysosomal compartments, visualized with anti-Lamp1 antibodies, in Nedd4-1-expressing neurons when compared with control neurons (2.8 ± 0.45 for Nedd4-1 + leupeptin to 1 ± 0.22 for control + leupeptin and 0.9±0.12 for Nedd4-1 + leupeptin with random Lamp1 signal) (Fig. 5C). These results indicate that expression of Nedd4-1 in hippocampal neurons targets endogenous AMPARs to late endosomal/lysosomal compartments." Figure 6 B, C. Loss of Nedd4-1 inhibits AMPA-mediated but not NMDA-mediated endocytosis of GluA1-containing AMPARs Literal: "To test this, we examined AMPA-induced internalization ofAMPARs in control and Nedd4-1 shRNA-expressing hippocampal neurons. As expected, AMPA produced robust internalization of GluA1 in control neurons (1 ± 0.10 for control to 1.6 ± 0.19 for control ± AMPA) (Fig. 6B,C). In contrast, Nedd4-1 shRNAexpressing neurons showed a significant inhibition of AMPAinduced AMPAR internalization (0.7±0.12 for RNAi and 0.5± 0.07 for RNAi + AMPA). Strikingly, RNAi-expressing neurons were still able to internalize GluA1 in response to NMDA at levels similar to control neurons exposed to NMDA (1±0.10 for RNAi to 1.3 ± 0.10 for RNAi ± NMDA and 1.4 ± 0.10 for control + NMDA) (Fig. 6B,D). Importantly, coexpression of pSuper-RNAi with Nedd4-1 resist rescued the ability of the neurons to endocytose GluA1-containing AMPARs in response to AMPA (1 ± 0.12 for Nedd4-1resist to 1.4 ± 0.16 for Nedd4- 1resist + AMPA,*p<0.05, unpaired Student's t test) (Fig. 6B). This indicates that Nedd4-1 mediates AMPAR internalization after direct AMPAR activation but is not required for NMDA-dependent endocytosis and suggests that Nedd4-1 is crucial for mediating AMPAR internalization and trafficking to the lysosome." Figure 7. Ubiquitination of GluA1-containing AMPARs is upregulated in aged neurons but blocked by loss of Nedd4-1. Literal: "We infected neurons at DIV9 with Nedd4-1 RNAi lentivirus or lentivirus expressing GFP alone as a control. At DIV14, neurons were treated with AMPA (100 μM, 10 min) and lysed, and GluA1 was isolated by immunoprecipitation (Fig. 7A,B). Whereas AMPA induced significant ubiquitination of GluA1 in DIV14 control neurons as observed previously (Fig. 1), ubiquitination of GluA1 was completely abolished in cultures lacking Nedd4-1 (3.0 ± 0.4 for DIV14 AMPA to 1 ± 0.2 for DIV14 control and 1.3 ± 0.4 for DIV14 RNAi ± AMPA). While performing these experiments, we observed that, in older neurons (DIV35), GluA1 was significantly ubiquitinated under control conditions, at levels similar to ubiquitination of GluA1 induced by application of AMPA in younger neurons (3.4 ± 1 for DIV35 control and 2.8 ± 0.7 for DIV35 AMPA to 3.0±0.4 for DIV14 AMPA). Furthermore, this increase in GluA1 ubiquitination in older neurons was still dependent on the presence of Nedd4-1, because loss of Nedd4-1 as a result of expression of Nedd4-1 RNAi lentivirus for 5 d resulted in significantly decreased GluA1 ubiquitination levels similar to that of younger untreated neurons (1.0 ± 0.3 for DIV35 RNAi + AMPA to 1 ± 0.2 for DIV14 control). These results suggest that factors, such as increased AMPAR activation or Nedd4-1 ligase activity, may change in neurons as they age, resulting in increased Nedd4-1- mediated AMPAR ubiquitination.". Experimental description: Literal from M&M: "Hippocampal cultures. Rat dissociated hippocampal or hippocampal and cortical cultures from postnatal day 1 were plated onto poly-D lysine-coated coverslips, 35 mm dishes (Mattek), or six-well plastic dishes and maintained in B27 supplemented Neurobasal media (Invitrogen) until days in vitro (DIV) 14 -38." - Species of overexpressed protein was not stated in the paper. Rat species was selected based on shRNA experiments in rat neurons.
Gene products: Nedd4

Annotated activities:
1. activity of Nedd4 [RNAi, cell fractionation, cell-based assay, confocal microscopy, electrophysiology assay, over expression analysis, qualitative western immunoblotting: PMID 21148011]
   part of: regulation of postsynaptic neurotransmitter receptor internalization (occurs in glutamatergic synapse (part of hippocampal formation)) [PMID 21148011]